MNXR203816: reaction in the MetaNetX namespace

Reaction: N(tele)-methyl-trans-urocanate + H2O = 3-methylimidazol-4-one-5-propanoate
Mass and charge balanced.
Compounds:
- N(tele)-methyl-trans-urocanate (MNXM1377808; chebi:192561), C7H7N2O2, charge -1, SMILES CN1C=NC(/C=C/C(=O)[O-])=C1
- H2O (WATER; mnx:WATER), H2O, charge 0, SMILES [H]O[H]
- 3-methylimidazol-4-one-5-propanoate (MNXM1412828; chebi:233517), C7H9N2O3, charge -1, SMILES CN1C=NC(CCC(=O)[O-])C1=O

The same reaction in each source database:
- Rhea 83947: N(tele)-methyl-trans-urocanate + H2O = 3-methylimidazol-4-one-5-propanoate
